Gene–metabolite interaction revealed using multi-omics analysis
A Multi-Omics Study Revealing the Metabolic Effects of Estrogen in Liver Cancer Cells HepG2. Minqian Shen, et al. Cells. 2021 Feb;10(2):455. PMC7924215, F6

Gene–metabolite interaction revealed using multi-omics analysis. (A) Enzymes in glycolysis pathway altered by estradiol treatment. (B) Commonly altered genes and metabolites among all three networks (see ) of HepG2 cells treated with estradiol, ERα specific agonist PPT, and ERβ specific agonist DPN. Each square node represents one metabolite and each circle node represents one gene. Sizes of nodes are proportional to their degree values, signifying number of their connections to other nodes. Nodes with higher degree values act as hubs in a network. Colors of nodes reflect their betweenness centrality values, signifying number of shortest paths or interactions going through the nodes.

Automatic matches of the figure's words to Homo sapiens gene names (unchecked): RRM2, WDTC1, MFAP1
